Organism: Mus musculus

Receptors in cell-cell communication lists:
1. Cd47 (Leukocyte surface antigen CD47): listed by NicheNet v1; predicted
2. Igf2r (Cation-independent mannose-6-phosphate receptor): listed by NicheNet v1; predicted
3. Lrp1 (Prolow-density lipoprotein receptor-related protein 1): listed by NicheNet v1; predicted
4. M6pr (Cation-dependent mannose-6-phosphate receptor): listed by NicheNet v1; predicted
5. Prnp (Major prion protein): listed by NicheNet v1; predicted
6. Pvrig: listed by NicheNet v1; predicted
7. Tfrc (Transferrin receptor protein 1): listed by NicheNet v1; predicted

Ligand: Clstn1
Protein name: Calsyntenin-1